Relations between molecules in a Homo sapiens pathway from PathBank.
The pairs below are inferred automatically from reactions and complexes. Any citations are for those, not for the pair itself.

ACADL catalyses a step that precedes the step catalysed by ACADM [PMID 1047780, 1730577, 1912723, 2565344, 3035565, 7318031 and 15 more]; ACADSB [PMID 1047780, 2565344, 3035565, 7698750, 8276399, 8973539 and 9 more]; ACADS [PMID 1047780, 2565344, 3035565, 7698750, 8276399, 8973539 and 10 more]; ACAT1 [PMID 20167786, 34289383]; ECHS1 [PMID 1047780, 1540149, 1730577, 1912723, 7318031, 7775433 and 13 more].
ACADM catalyses a step that precedes the step catalysed by ACADL [PMID 1047780, 8973539, 9469587, 9819701, 10407780, 11135616 and 1 more]; ACADSB [PMID 1047780, 2565344, 3035565, 7698750, 8276399, 8973539 and 10 more]; ACADS [PMID 1047780, 2565344, 3035565, 7698750, 8276399, 8973539 and 9 more]; ACAT1 [PMID 676035, 2565344, 3035565, 9819701, 20195903, 20490924]; ECHS1 [PMID 1047780, 2565344, 3035565, 3597357, 7558027, 7698750 and 19 more].
ACADS catalyses a step that precedes the step catalysed by ACADL; ACADM [PMID 2565344, 3035565, 7698750, 8276399, 12359132, 12359260 and 3 more]; ACADSB [PMID 2565344, 3035565, 7698750, 8276399, 12359132, 12359260 and 1 more]; ACAT1 [PMID 676035, 2565344, 3035565, 20195903, 20490924]; ECHS1 [PMID 2565344, 3035565, 3597357, 7558027, 7698750, 8276399 and 9 more].
ACADSB catalyses a step that precedes the step catalysed by ACADL [PMID 1047780, 8973539, 9469587, 9819701, 10407780, 11135616 and 1 more]; ACADM [PMID 1047780, 1730577, 1912723, 2565344, 3035565, 7318031 and 14 more]; ACADS [PMID 1047780, 2565344, 3035565, 7698750, 8276399, 8973539 and 9 more]; ACAT1; ECHS1 [PMID 1047780, 1730577, 1912723, 1988037, 2112956, 2565344 and 21 more].
ACAT1 catalyses a step that precedes the step catalysed by ACADSB [PMID 676035, 2565344, 3035565, 7698750, 8276399, 12359132 and 2 more]; ACAT2 [PMID 5725512, 15733928, 17371050]; ACSM1 [PMID 676035, 3297476, 10434065, 11470804, 12616642, 17371050 and 2 more]; HMGCS2 [PMID 676035, 3709573, 5725512, 7893153, 11479731, 17371050]; OXCT1 [PMID 10964512, 11756565].
ACAT2 catalyses a step that precedes the step catalysed by ACADSB, OXCT1; ACAT1 [PMID 5725512, 15733928, 17371050]; ACSM1 [PMID 10434065, 11470804, 15733928]; HMGCS2 [PMID 1358203, 7893153, 15733928].
ACSM1 catalyses a step that precedes the step catalysed by ACADL, ACAT1; ACADM [PMID 2565344, 3297476, 11470804]; ACADSB [PMID 2112956, 2565344, 3297476, 10434065, 11470804]; ACADS [PMID 2565344, 3297476, 11470804, 20195903, 20490924].
ECHS1 catalyses a step that precedes the step catalysed by ACADL [PMID 1047780, 7775433, 7923814, 8973539, 9469587, 9568246 and 5 more]; ACADM [PMID 1047780, 2565344, 3035565, 7698750, 7923814, 8188708 and 15 more]; ACADSB [PMID 1047780, 2565344, 3035565, 7698750, 7923814, 8276399 and 12 more]; ACADS [PMID 2565344, 3035565, 7698750, 8188708, 8276399, 11580916 and 5 more]; HADH [PMID 1121275, 2817332, 4452359, 6137188, 7558027, 7567999 and 27 more]; HMGCS2 [PMID 7893153, 20195903, 20490924]; HSD17B10 [PMID 1121275, 4452359, 6137188, 7558027, 7567999, 7649996 and 26 more].
HADH catalyses a step that precedes the step catalysed by ACAT1 [PMID 676035, 3709573, 8687463, 10231530, 17143551, 17143552 and 2 more]; ACAT2; HMGCS2 [PMID 7893153, 8687463, 10231530, 11479731, 17143551, 17143552 and 2 more]; HSD17B10 [PMID 4452359, 6137188, 7567999, 7834997, 8962082, 11750882]; OXCT1 [PMID 10964512, 11756565, 17143551, 17143552].
HMGCL catalyses a step that precedes the step catalysed by ACAT1 [PMID 676035, 8027038, 8440722, 11129331, 17371050, 20167786 and 1 more]; ACAT2 [PMID 8027038, 11108725, 11111079, 15733928]; HMGCS2 [PMID 7893153, 8027038, 8440722, 11129331, 11479731]; OXCT1 [PMID 6016620, 8027038, 8440722, 8751852, 10964512, 11129331 and 1 more].
HMGCS2 catalyses a step that precedes the step catalysed by ACADSB; ACAT1 [PMID 676035, 3709573, 5725512, 7893153, 11479731, 17371050]; ACAT2 [PMID 1358203, 7893153, 15733928]; ACSM1 [PMID 3297476, 7893153, 10434065, 11470804, 11479731, 12616642]; HMGCL [PMID 7893153, 8027038, 8440722, 11129331, 11479731].
HSD17B10 catalyses a step that precedes the step catalysed by ACAT1 [PMID 676035, 5725512, 12696021, 12872843, 15342248, 17143551 and 2 more]; ACAT2 [PMID 12696021]; HADH [PMID 4452359, 6137188, 7567999, 7834997, 8962082, 11750882]; HMGCS2 [PMID 7893153, 17143551, 17143552]; OXCT1 [PMID 10964512, 11756565, 17143551, 17143552].
OXCT1 catalyses a step that precedes the step catalysed by ACAT1 [PMID 3709573, 6016620, 8751852, 10964512, 11756565, 17371050]; ACAT2 [PMID 6016620, 15733928]; HMGCS2 [PMID 6016620, 7893153, 8751852, 10964512, 11479731, 11756565].
Coenzyme A is consumed under control of ACAT1, ACAT2, ACSM1.
acetoacetic acid is consumed under control of OXCT1 [PMID 8751852, 11756565].
acetoacetyl-CoA is consumed under control of ACAT1, ACAT2, HMGCS2, OXCT1.
acetyl-CoA is consumed under control of ACAT1, ACAT2, HMGCS2.
water is consumed under control of ECHS1, HMGCS2.
Each of succinyl-CoA, succinic acid is consumed under control of OXCT1.
(R)-3-hydroxybutanoyl-CoA is consumed under control of ECHS1, HADH, HSD17B10.
(3S)-3-hydroxy-3-methylglutaryl-CoA is consumed under control of HMGCL [PMID 8440722, 11111079, 11129331].
crotonoyl-CoA is consumed under control of ACADL, ACADM, ACADS, ACADSB, ECHS1.
NAD(+) is consumed under control of HADH, HSD17B10.
butyric acid is consumed under control of ACSM1.
butyryl-CoA(4-) is consumed under control of ACADL; ACADM, ACADSB [PMID 2565344]; ACADS [PMID 2565344, 3597357, 13295225, 20195903, 20490924].
Coenzyme A is used to produce acetyl-CoA, adenosine 5'-monophosphate, butyryl-CoA(4-).
Each of acetoacetic acid, succinyl-CoA is used to produce acetoacetyl-CoA, succinic acid.
acetoacetyl-CoA is used to produce (3S)-3-hydroxy-3-methylglutaryl-CoA, Coenzyme A, acetoacetic acid, acetyl-CoA, succinyl-CoA.
acetyl-CoA is used to produce (3S)-3-hydroxy-3-methylglutaryl-CoA, Coenzyme A, acetoacetyl-CoA.
water is used to produce (3S)-3-hydroxy-3-methylglutaryl-CoA, (R)-3-hydroxybutanoyl-CoA, Coenzyme A.
(R)-3-hydroxybutanoyl-CoA is used to produce NADH, acetoacetyl-CoA, crotonoyl-CoA, hydron, water.
(3S)-3-hydroxy-3-methylglutaryl-CoA is used to produce acetoacetic acid [PMID 8440722]; acetyl-CoA.
crotonoyl-CoA is used to produce (R)-3-hydroxybutanoyl-CoA, butyryl-CoA(4-).
succinic acid is used to produce acetoacetic acid, succinyl-CoA.
NAD(+) is used to produce NADH, acetoacetyl-CoA, hydron.
butyric acid is used to produce adenosine 5'-monophosphate, butyryl-CoA(4-).
butyryl-CoA(4-) is used to produce crotonoyl-CoA.
Each of ACADL, ACADS, ACADSB controls production of butyryl-CoA(4-), crotonoyl-CoA.
ACADM controls production of crotonoyl-CoA; butyryl-CoA(4-) [PMID 20195903, 20490924].
Each of ACAT1, ACAT2 controls production of Coenzyme A, acetoacetyl-CoA, acetyl-CoA.
ACSM1 controls production of adenosine 5'-monophosphate, butyryl-CoA(4-) [PMID 3297476, 11470804].
ECHS1 controls production of (R)-3-hydroxybutanoyl-CoA, crotonoyl-CoA, water.
Each of HADH, HSD17B10 controls production of NADH, acetoacetyl-CoA, hydron.
HMGCL controls production of acetoacetic acid [PMID 8440722]; acetyl-CoA.
HMGCS2 controls production of Coenzyme A; (3S)-3-hydroxy-3-methylglutaryl-CoA [PMID 1358203, 7893153, 11479731].
OXCT1 controls production of acetoacetic acid, acetoacetyl-CoA, succinic acid, succinyl-CoA.
Coenzyme A reacts with acetoacetyl-CoA, butyric acid.
acetoacetic acid reacts with succinyl-CoA.
acetoacetyl-CoA reacts with acetyl-CoA, succinic acid, water.
acetyl-CoA reacts with water.
water reacts with crotonoyl-CoA.
(R)-3-hydroxybutanoyl-CoA reacts with NAD(+).
Each of ACADL, ACADM, ACADS, ACADSB controls transport of the chemical flavoprotein.

Genes (13): ACADL, ACADM, ACADS, ACADSB, ACAT1, ACAT2, ACSM1, ECHS1, HADH, HMGCL, HMGCS2, HSD17B10, OXCT1
Small molecules (17): (3S)-3-hydroxy-3-methylglutaryl-CoA; (R)-3-hydroxybutanoyl-CoA; Coenzyme A; NAD(+); NADH; acetoacetic acid; acetoacetyl-CoA; acetyl-CoA; adenosine 5'-monophosphate; butyric acid; butyryl-CoA(4-); crotonoyl-CoA; flavoprotein; hydron; succinic acid; succinyl-CoA; water

Pathway: Butyrate Metabolism